N-acetylmuramate degradation in Bacillus velezensis (strain DSM 23117 / BGSC 10A6 / LMG 26770 / FZB42) (Bacillus amyloliquefaciens subsp. plantarum)

Class: Amino-sugar metabolism

Member: N-acetylmuramic acid 6-phosphate etherase, gene murQ (RBAM_002180), UniProt A7Z0U6, EC 4.2.1.126
  N-acetyl-D-muramate 6-phosphate + H2O = N-acetyl-D-glucosamine 6-phosphate + (R)-lactate [RHEA:26410]
  Function: Specifically catalyzes the cleavage of the D-lactyl ether substituent of MurNAc 6-phosphate, producing GlcNAc 6-phosphate and D-lactate.
  Evidence for the pathway: by sequence model
